six7 (ZFIN:ZDB-GENE-990825-28)
Organism: Danio rerio
Type: Gene Ontology causal activity model

Annotated activities:
- six7 acts causally upstream of or within retinal cone cell development [mutant phenotype: PMID 26180064]
- six7 acts causally upstream of or within embryonic camera-type eye morphogenesis [genetic interaction: PMID 18694563]
- six7 acts causally upstream of or within eye development [genetic interaction: PMID 26180064]